CXXC5: pathway-derived functional interactions
Reactome functional interaction network. Organism: Homo sapiens.

- CXXC5 is acted on by [expression control] ESR1.